Pregabalin
Rattus norvegicus, Comparative Toxicogenomics Database, MeSH D000069583

Pregabalin results in increased expression of protein:
- Ace, AGTR1, Nppb (PMID 31629013)
- Tgfb1 (PMID 25340254)

Pregabalin results in decreased expression of protein:
- Ace2, Agt, Mas1, Prkaca (PMID 31629013)

Pregabalin affects the localization of protein:
- Cacna1c, Cacna2d1 (PMID 22949532)

Pregabalin affects the expression of protein:
- Casp3 (PMID 21394310)
- P2rx3 (PMID 24136739)

Pregabalin results in decreased expression of mRNA:
- Cacna2d1 (PMID 19339603)

Pregabalin affects the expression of mRNA:
- P2rx3 (PMID 24136739)

Pregabalin results in increased activity of protein:
- Slc1a1 (PMID 22511482)

Interactions in context:
- Captopril inhibits the reaction [Pregabalin results in increased expression of ACE protein] (PMID 31629013)
- Telmisartan inhibits the reaction [Pregabalin results in increased expression of ACE protein] (PMID 31629013)
- Captopril inhibits the reaction [Pregabalin results in decreased expression of ACE2 protein] (PMID 31629013)
- Telmisartan inhibits the reaction [Pregabalin results in decreased expression of ACE2 protein] (PMID 31629013)
- Captopril inhibits the reaction [Pregabalin results in decreased expression of AGT protein] (PMID 31629013)
- Telmisartan inhibits the reaction [Pregabalin results in decreased expression of AGT protein] (PMID 31629013)
- Captopril inhibits the reaction [Pregabalin results in increased expression of AGTR1 protein] (PMID 31629013)
- Telmisartan inhibits the reaction [Pregabalin results in increased expression of AGTR1 protein] (PMID 31629013)
- Pregabalin binds to and affects the activity of CACNA2D1 protein (PMID 22949532)
- Pregabalin results in decreased expression of and affects the localization of CACNA2D1 protein (PMID 19339603)
- Pregabalin inhibits the reaction [Nitroglycerin results in increased expression of FOS protein] (PMID 25290014)
- Captopril inhibits the reaction [Pregabalin results in decreased expression of MAS1 protein] (PMID 31629013)
- Telmisartan inhibits the reaction [Pregabalin results in decreased expression of MAS1 protein] (PMID 31629013)
- Captopril inhibits the reaction [Pregabalin results in increased expression of NPPB protein] (PMID 31629013)
- Telmisartan inhibits the reaction [Pregabalin results in increased expression of NPPB protein] (PMID 31629013)
- Captopril inhibits the reaction [Pregabalin results in decreased expression of PRKACA protein] (PMID 31629013)
- Telmisartan inhibits the reaction [Pregabalin results in decreased expression of PRKACA protein] (PMID 31629013)
- chelerythrine inhibits the reaction [Pregabalin results in increased activity of SLC1A1 protein] (PMID 22511482)
- Staurosporine inhibits the reaction [Pregabalin results in increased activity of SLC1A1 protein] (PMID 22511482)
- Wortmannin inhibits the reaction [Pregabalin results in increased activity of SLC1A1 protein] (PMID 22511482)
- Pregabalin inhibits the reaction [Freund's Adjuvant promotes the reaction [Capsaicin results in increased secretion of TAC1 protein]] (PMID 14499429)
- Pregabalin inhibits the reaction [Phorbol 12,13-Dibutyrate promotes the reaction [Capsaicin results in increased secretion of TAC1 protein]] (PMID 14499429)
- Pregabalin inhibits the reaction [Vincristine results in increased expression of TNF protein] (PMID 26102012)

Effects on cell and tissue processes:
- Pregabalin results in decreased cell population proliferation, in Astrocytes (PMID 21394310)
- Pregabalin inhibits the reaction [Vincristine affects glutathione metabolic process], in Sciatic Nerve (PMID 26102012)
- Pregabalin inhibits the reaction [[Vincristine affects glutathione metabolic process] which results in decreased abundance of Glutathione], in Sciatic Nerve (PMID 26102012)
- Pregabalin inhibits the reaction [Vincristine results in increased lipid oxidation], in Sciatic Nerve (PMID 26102012)
- Pregabalin inhibits the reaction [[Vincristine results in increased lipid oxidation] which results in increased abundance of Malondialdehyde], in Sciatic Nerve (PMID 26102012)
- Pregabalin inhibits the reaction [Vincristine results in increased positive regulation of nitric oxide biosynthetic process], in Sciatic Nerve (PMID 26102012)
- Pregabalin inhibits the reaction [Vincristine results in decreased positive regulation of superoxide dismutase activity], in Sciatic Nerve (PMID 26102012)
- Pregabalin affects regulation of voltage-gated calcium channel activity, in Arteries, Muscle Cells (PMID 22949532)
- Pregabalin inhibits the reaction [Vincristine results in decreased transmission of nerve impulse], in Sciatic Nerve (PMID 26102012)
